# mini-ykkC regulon

Organism: Desulfovibrio desulfuricans subsp. desulfuricans str. ATCC 27774
Source: RegPrecise 3
Regulator type: RNA regulatory element
Size: 1 genes in 1 operons
Method: comparative genomics reconstruction; positions are relative to the first gene's start codon

Regulated operons:
- ykkC. Element: ACAGGGAGGACGACC... at -74 (score 39). Genes: ykkC (Ddes_2158): Quaternary ammonium compound-resistance protein sugE.

Biological process: Multidrug resistance
Regulator family: RF01068
Regulog: mini-ykkC - Desulfovibrionales
